Reaction class: C1b-C2b:*-*:C5a+O2b-C2c+O2b; C5a-C2c:*-*:C1b+C5a+O5a-C2b+C5a+O1a
KEGG reaction class RC02421 (atom-type changes at the reaction centre, the different atoms and the matched atoms)

## Substrate-product pairs
- 2,3-Diketo-5-methylthiopentyl-1-phosphate / 2-Hydroxy-3-keto-5-methylthiopentenyl-1-phosphate

## Reactions
- 2,3-Diketo-5-methylthiopentyl-1-phosphate <=> 2-Hydroxy-3-keto-5-methylthiopentenyl-1-phosphate (R07393)

## Pathways
- Cysteine and methionine metabolism (rn00270)
- Metabolic pathways (rn01100)

## Orthologs
- 2,3-diketo-5-methylthiopentyl-1-phosphate enolase [EC:5.3.2.5] (K08965)
